Organism: Arabidopsis thaliana
Source: GreenCells
Tissue: root

Markers from single-cell data (lncRNA) (5):
- AT1G05153 (ncRNA)
- STRG.10968
- AT2G45315 (ncRNA)
- AT5G04065 (ncRNA)
- STRG.19796

Cell type: Pericycle, root
